CNOT4: pathway-derived functional interactions
Reactome functional interaction network. Organism: Homo sapiens.

- CNOT4 acts on [catalysis, same complex, shared input] EIF4A1, EIF4A2, EIF4A3, EIF4B, EIF4E, EIF4G1, PABPC1, PAIP1.
- CNOT4 is functionally linked, without direction, to [same complex, shared input] BTG2, BTG4, PABPN1L, ZFP36L2.
- CNOT4 is functionally linked, without direction, to [same complex] CNOT1, CNOT10, CNOT11, CNOT2, CNOT3, CNOT6, CNOT6L, CNOT7, CNOT8, CNOT9, TNKS1BP1.